Pathway figure: Schematic picture of the beneficial effect of QC after released from SPIONs in neural cells on the miRNAs/NFKB-dependent inflammatory pathway in the hippocampus of diabetic rats
Paper: Effects of quercetin-conjugated with superparamagnetic iron oxide nanoparticles on learning and memory improvement through targeting microRNAs/NF-κB pathway. Shiva Ebrahimpour, et al. Sci Rep. 2020;10:15070. PMC7493930, F6

Caption: Schematic picture of the beneficial effect of QC after released from SPIONs in neural cells on the miRNAs/NF-κB-dependent inflammatory pathway in the hippocampus of diabetic rats. STZ, streptozotocin; TLR, Toll-like receptors; MYD88, Myeloid differentiation primary response gene 88; IRAK, Interleukin 1 Receptor Associated Kinase 1; TRAF6, TNF receptor-associated factor 6; IKK, Inhibitor of nuclear factor Kappa-B kinase; NF-κB, Nuclear factor-kappa BAPP, Amyloid precursor protein; BACE1, β-site amyloid precursor protein cleaving enzyme 1; BCL-2, B-cell lymphoma 2; BAX, BCL2-associated X protein.
